Pathway figure: The biochemical pathway of melanin synthesis occurs within melanosomes or pheomelanosomes, directing to the production of eumelanin or pheomelanin, (b) The developmental stages of melanosomes (I-IV) during melanin synthesis
Paper: Biochemical aspects of mammalian melanocytes and the emerging role of melanocyte stem cells in dermatological therapies. Sharique A. Ali, et al. Int J Health Sci (Qassim). 2018 Jan-Feb;12(1):69-76. PMC5870308, F1

Caption: (a) The biochemical pathway of melanin synthesis occurs within melanosomes or pheomelanosomes, directing to the production of eumelanin or pheomelanin, (b) The developmental stages of melanosomes (I-IV) during melanin synthesis. Stage I and II comprise immature, unmelanized premelanosomes, structural proteins, as well as melanin synthesizing enzymes transported from other organelles to immature, non-pigmented Stage II premelanosomes. Melanin deposition begins at Stage III melanosomes and the organelle is fully melanized by mature Stage IV melanosomes
